Glycan: (Gal)4 (GlcNAc)6 (LFuc)1 (Man)3
KEGG glycan G11909

Properties
* Mass: 2518.3
* Composition: (Gal)4 (GlcNAc)6 (LFuc)1 (Man)3

Cross-references
* CCSD
* GlyTouCan: G15972DM
* JCGGDB: JCGG-STR015744
